Pathway figure: Mechanisms involved in the effects of adiponectin in different liver diseases including hepatic I/R
Paper: Data on Adiponectin from 2010 to 2020: Therapeutic Target and Prognostic Factor for Liver Diseases?. Misaq Heydari, et al. Int J Mol Sci. 2020 Aug;21(15):5242. PMC7432057, F1
Automatic matches of the figure's words to Homo sapiens gene names (unchecked): FGF2, CRP, SOD1, STAT3, UCP2, SIRT1, RBP4, TRAF6, FAS, LCN2, SAA1, MYD88, TLR4
Automatic matches of the figure's words to Mus musculus gene names (unchecked): Fgf2, Fgf15, Crp, Sod1, Stat3, Ucp2, Sirt1, Ang2, Ang5, Ang6, Ang3, Ang4, Rbp4, Ifna, Traf6, Fas, Lcn2, Saa1, Myd88, Tlr4

Caption: Mechanisms involved in the effects of adiponectin in different liver diseases including hepatic I/R. Ischemia-induced energy deficiency results in the failure of active transmembrane transport and consequently in endothelial cell (EC) and Kupffer cell (KC) swelling. KC activation results in reactive oxygen species (ROS), tumor necrosis factor alpha (TNF-α) and interleukin (IL)-1 release. In addition, ROS (derived from xanthine/xanthine oxidase (X/XOD) and mitochondria), the low levels of antioxidants (superoxide dismutase (SOD), glutathione (GSH) and catalase) and the alterations in the levels of angiotensin (Ang) II, Ang 1–7, peroxisome proliferator-activated receptor-gamma (PPAR-γ), retinol binding protein 4 (RBP4), tumor growth factor beta (TGF-β), IL-1, among others, induce activation of hepatic stellate cells (HSC) and KCs, which in turn induces the release of TNF-α and IL-1 and promotes low IL-10 levels. The imbalance between nitric oxide (NO) and endothelin (ET) production contributes to the narrowing of sinusoidal lumen. The endoplasmic reticulum (ER) stress involves the activation of ER proteins, namely inositol-requiring enzyme 1 (IRE1), protein kinase-like endoplasmic reticulum kinase (PERK) and activating transcription factor 6 (ATF6). ER stress induction contributes to inflammatory response, which might be regulated by adiponectin. This adipocytokine activates the adenosine monophosphate-activated protein kinase (AMPK) ≠ forkhead box protein O (FOXO) signaling axis, showing anti-apoptosis actions, because of decreasing the expression of Fas-associated death domain (Fas) and caspase 3. Adiponectin prevents the activation of c-Jun N-terminal kinase (JNK) and p38 mitogen-activated protein kinase (p38). The anti-inflammatory actions of adiponectin are mediated by a regulation of toll-like receptor 4 (TLR4) signaling via myeloid differentiation primary response gene 88 (MyD88) and TIR-domain-containing adapter-inducing interferon-β (TRIF) pathways; the mitochondrial dysfunctions and the lipocalin-2/serum amyloid A1 (LCN2/SAA1)-iron metabolism. Indeed, adiponectin upregulated the uncoupling protein 2 (UCP2), catalase, and SOD1. Adiponectin might play a crucial role regulating the farsenoid-X receptor (FXR)-fibroblast growth factor 15 (FGF15) pathway in the gut–liver axis. Adiponectin might activate signal transducer and activator of transcription-3 (STAT3) and resistin signaling as well as negatively regulate the fibroblast growth factor 2 (FGF2) response. Akt, protein kinase B; CRP, C-reactive protein; Fe, Iron; HO-1, heme oxygenase-1; IFN, interferon; NF-κB, nuclear factor kappa-light-chain-enhancer of activated B cells; O2, superoxide; ONOO-, peroxynitrite; PDGF-BB, platelet-derived growth factor-BB; PI3K, phosphoinositide 3-kinase; SIRT1, sirtuin 1; TRAF6, TNF receptor-associated factor 6; UPR: unfolded protein response. ↑: increase; ↓: decrease.
